Possible Homo sapiens genes, matched automatically to the figure's text: DKK1, LRP6, LRP5, APC, GSK3B, CTNNB1

Caption: A. Following Wnt ligand binds to co-receptors LRP5/6 and Frizzled, the Wnt/β-catenin pathway is activated and β-catenin is freed from the APC/Axin destruction complex and translocates into the nucleus where it activates Wnt-target gene transcription. B. When Wnt ligand is absent or blocked by a Wnt/β-catenin pathway inhibitor like DKK1, β-catenin is phosphorylated by the APC/Axin destruction complex, ubiquitinated, and degraded. This leads to a repression in Wnt target gene transcription.
Paper: Dual-targeting Wnt and uPA Receptors Using Peptide Conjugated Ultra-small Nanoparticle Drug Carriers Inhibited Cancer Stem-Cell Phenotype in Chemo-Resistant Breast Cancer. Jasmine Miller-Kleinhenz, et al. Biomaterials. ;152:47-62. PMC5831137, Figure 1
Pathway figure: Dual-targeting Wnt and uPA Receptors Using Peptide Conjugated Ultra-small Nanoparticle Drug Carriers Inhibited Cancer Stem-Cell Phenotype in Chemo-Resistant Breast Cancer
